A logical model


Species
- ECMicroenv: levels 0-1. ECMicroenv is an input node marked with an auto-regulation.
- DNAdamage: levels 0-1. DNAdamage is an input node marked with an auto-regulation.
- Metastasis: levels 0-1
- Migration: levels 0-1
- Invasion: levels 0-1
- EMT: levels 0-1
- Apoptosis: levels 0-1
- CellCycleArrest: levels 0-1
- GF: levels 0-1
- TGFbeta: levels 0-1
- p21: levels 0-1
- CDH1: levels 0-1
- CDH2: levels 0-1
- VIM: levels 0-1
- TWIST1: levels 0-1
- SNAI1: levels 0-1
- SNAI2: levels 0-1
- ZEB1: levels 0-1
- ZEB2: levels 0-1
- AKT1: levels 0-1
- DKK1: levels 0-1
- CTNNB1: levels 0-1
- NICD: levels 0-1
- p63: levels 0-1
- p53: levels 0-1
- p73: levels 0-1
- miR200: levels 0-1
- miR203: levels 0-1
- miR34: levels 0-1
- AKT2: levels 0-1
- ERK: levels 0-1
- SMAD: levels 0-1

Logical rules
- ECMicroenv: level 1 if active inputs are exactly {ECMicroenv}; otherwise 0
   inputs: ECMicroenv (activates)
- DNAdamage: level 1 if active inputs are exactly {DNAdamage}; otherwise 0
   inputs: DNAdamage (activates)
- Metastasis: level 1 if active inputs are exactly {Migration}; otherwise 0
   inputs: Migration (activates)
- Migration: level 1 if active inputs are exactly {Invasion, EMT, VIM, AKT2, ERK}; otherwise 0
   inputs: Invasion (activates), EMT (activates), VIM (activates), AKT1 (inhibits), p63 (inhibits), miR200 (inhibits), AKT2 (activates), ERK (activates)
- Invasion: level 1 if active inputs are exactly {CTNNB1}; level 1 if active inputs are exactly {CTNNB1, SMAD}; level 1 if active inputs are exactly {CDH2, SMAD}; level 1 if active inputs are exactly {CDH2, CTNNB1}; level 1 if active inputs are exactly {CDH2, CTNNB1, SMAD}; otherwise 0
   inputs: CDH2 (activates), CTNNB1 (activates), SMAD (activates)
- EMT: level 1 if active inputs are exactly {CDH2}; otherwise 0
   inputs: CDH1 (inhibits), CDH2 (activates)
- Apoptosis: level 1 if active inputs are exactly {miR34}; level 1 if active inputs are exactly {miR200}; level 1 if active inputs are exactly {miR200, miR34}; level 1 if active inputs are exactly {p73}; level 1 if active inputs are exactly {p73, miR34}; level 1 if active inputs are exactly {p73, miR200}; level 1 if active inputs are exactly {p73, miR200, miR34}; level 1 if active inputs are exactly {p53}; level 1 if active inputs are exactly {p53, miR34}; level 1 if active inputs are exactly {p53, miR200}; level 1 if active inputs are exactly {p53, miR200, miR34}; level 1 if active inputs are exactly {p53, p73}; level 1 if active inputs are exactly {p53, p73, miR34}; level 1 if active inputs are exactly {p53, p73, miR200}; level 1 if active inputs are exactly {p53, p73, miR200, miR34}; level 1 if active inputs are exactly {p63}; level 1 if active inputs are exactly {p63, miR34}; level 1 if active inputs are exactly {p63, miR200}; level 1 if active inputs are exactly {p63, miR200, miR34}; level 1 if active inputs are exactly {p63, p73}; level 1 if active inputs are exactly {p63, p73, miR34}; level 1 if active inputs are exactly {p63, p73, miR200}; level 1 if active inputs are exactly {p63, p73, miR200, miR34}; level 1 if active inputs are exactly {p63, p53}; level 1 if active inputs are exactly {p63, p53, miR34}; level 1 if active inputs are exactly {p63, p53, miR200}; level 1 if active inputs are exactly {p63, p53, miR200, miR34}; level 1 if active inputs are exactly {p63, p53, p73}; level 1 if active inputs are exactly {p63, p53, p73, miR34}; level 1 if active inputs are exactly {p63, p53, p73, miR200}; level 1 if active inputs are exactly {p63, p53, p73, miR200, miR34}; otherwise 0
   inputs: ZEB2 (inhibits), AKT1 (inhibits), p63 (activates), p53 (activates), p73 (activates), miR200 (activates), miR34 (activates), ERK (inhibits)
- CellCycleArrest: level 1 if active inputs are exactly {miR34}; level 1 if active inputs are exactly {miR203}; level 1 if active inputs are exactly {miR203, miR34}; level 1 if active inputs are exactly {miR200}; level 1 if active inputs are exactly {miR200, miR34}; level 1 if active inputs are exactly {miR200, miR203}; level 1 if active inputs are exactly {miR200, miR203, miR34}; level 1 if active inputs are exactly {ZEB2}; level 1 if active inputs are exactly {ZEB2, miR34}; level 1 if active inputs are exactly {ZEB2, miR203}; level 1 if active inputs are exactly {ZEB2, miR203, miR34}; level 1 if active inputs are exactly {ZEB2, miR200}; level 1 if active inputs are exactly {ZEB2, miR200, miR34}; level 1 if active inputs are exactly {ZEB2, miR200, miR203}; level 1 if active inputs are exactly {ZEB2, miR200, miR203, miR34}; level 1 if active inputs are exactly {p21}; level 1 if active inputs are exactly {p21, miR34}; level 1 if active inputs are exactly {p21, miR203}; level 1 if active inputs are exactly {p21, miR203, miR34}; level 1 if active inputs are exactly {p21, miR200}; level 1 if active inputs are exactly {p21, miR200, miR34}; level 1 if active inputs are exactly {p21, miR200, miR203}; level 1 if active inputs are exactly {p21, miR200, miR203, miR34}; level 1 if active inputs are exactly {p21, ZEB2}; level 1 if active inputs are exactly {p21, ZEB2, miR34}; level 1 if active inputs are exactly {p21, ZEB2, miR203}; level 1 if active inputs are exactly {p21, ZEB2, miR203, miR34}; level 1 if active inputs are exactly {p21, ZEB2, miR200}; level 1 if active inputs are exactly {p21, ZEB2, miR200, miR34}; level 1 if active inputs are exactly {p21, ZEB2, miR200, miR203}; level 1 if active inputs are exactly {p21, ZEB2, miR200, miR203, miR34}; otherwise 0
   inputs: p21 (activates), ZEB2 (activates), AKT1 (inhibits), miR200 (activates), miR203 (activates), miR34 (activates)
- GF: level 1 if active inputs are exactly {CDH2}; level 1 if active inputs are exactly {GF}; level 1 if active inputs are exactly {GF, CDH2}; otherwise 0
   inputs: GF (activates), CDH1 (inhibits), CDH2 (activates)
- TGFbeta: level 1 if active inputs are exactly {NICD}; level 1 if active inputs are exactly {ECMicroenv}; level 1 if active inputs are exactly {ECMicroenv, NICD}; otherwise 0
   inputs: ECMicroenv (activates), CTNNB1 (inhibits), NICD (activates)
- p21: level 1 if active inputs are exactly {AKT2}; level 1 if active inputs are exactly {AKT2, SMAD}; level 1 if active inputs are exactly {p73}; level 1 if active inputs are exactly {p73, SMAD}; level 1 if active inputs are exactly {p73, AKT2}; level 1 if active inputs are exactly {p73, AKT2, SMAD}; level 1 if active inputs are exactly {p53}; level 1 if active inputs are exactly {p53, SMAD}; level 1 if active inputs are exactly {p53, AKT2}; level 1 if active inputs are exactly {p53, AKT2, SMAD}; level 1 if active inputs are exactly {p53, p73}; level 1 if active inputs are exactly {p53, p73, SMAD}; level 1 if active inputs are exactly {p53, p73, AKT2}; level 1 if active inputs are exactly {p53, p73, AKT2, SMAD}; level 1 if active inputs are exactly {p63}; level 1 if active inputs are exactly {p63, SMAD}; level 1 if active inputs are exactly {p63, AKT2}; level 1 if active inputs are exactly {p63, AKT2, SMAD}; level 1 if active inputs are exactly {p63, p73}; level 1 if active inputs are exactly {p63, p73, SMAD}; level 1 if active inputs are exactly {p63, p73, AKT2}; level 1 if active inputs are exactly {p63, p73, AKT2, SMAD}; level 1 if active inputs are exactly {p63, p53}; level 1 if active inputs are exactly {p63, p53, SMAD}; level 1 if active inputs are exactly {p63, p53, AKT2}; level 1 if active inputs are exactly {p63, p53, AKT2, SMAD}; level 1 if active inputs are exactly {p63, p53, p73}; level 1 if active inputs are exactly {p63, p53, p73, SMAD}; level 1 if active inputs are exactly {p63, p53, p73, AKT2}; level 1 if active inputs are exactly {p63, p53, p73, AKT2, SMAD}; level 1 if active inputs are exactly {NICD, SMAD}; level 1 if active inputs are exactly {NICD, AKT2}; level 1 if active inputs are exactly {NICD, AKT2, SMAD}; level 1 if active inputs are exactly {NICD, p73}; level 1 if active inputs are exactly {NICD, p73, SMAD}; level 1 if active inputs are exactly {NICD, p73, AKT2}; level 1 if active inputs are exactly {NICD, p73, AKT2, SMAD}; level 1 if active inputs are exactly {NICD, p53}; level 1 if active inputs are exactly {NICD, p53, SMAD}; level 1 if active inputs are exactly {NICD, p53, AKT2}; level 1 if active inputs are exactly {NICD, p53, AKT2, SMAD}; level 1 if active inputs are exactly {NICD, p53, p73}; level 1 if active inputs are exactly {NICD, p53, p73, SMAD}; level 1 if active inputs are exactly {NICD, p53, p73, AKT2}; level 1 if active inputs are exactly {NICD, p53, p73, AKT2, SMAD}; level 1 if active inputs are exactly {NICD, p63}; level 1 if active inputs are exactly {NICD, p63, SMAD}; level 1 if active inputs are exactly {NICD, p63, AKT2}; level 1 if active inputs are exactly {NICD, p63, AKT2, SMAD}; level 1 if active inputs are exactly {NICD, p63, p73}; level 1 if active inputs are exactly {NICD, p63, p73, SMAD}; level 1 if active inputs are exactly {NICD, p63, p73, AKT2}; level 1 if active inputs are exactly {NICD, p63, p73, AKT2, SMAD}; level 1 if active inputs are exactly {NICD, p63, p53}; level 1 if active inputs are exactly {NICD, p63, p53, SMAD}; level 1 if active inputs are exactly {NICD, p63, p53, AKT2}; level 1 if active inputs are exactly {NICD, p63, p53, AKT2, SMAD}; level 1 if active inputs are exactly {NICD, p63, p53, p73}; level 1 if active inputs are exactly {NICD, p63, p53, p73, SMAD}; level 1 if active inputs are exactly {NICD, p63, p53, p73, AKT2}; level 1 if active inputs are exactly {NICD, p63, p53, p73, AKT2, SMAD}; otherwise 0
   inputs: AKT1 (inhibits), NICD (activates), p63 (activates), p53 (activates), p73 (activates), AKT2 (activates), ERK (inhibits), SMAD (activates)
- CDH1: level 1 if active inputs are exactly {}; otherwise 0
   inputs: TWIST1 (inhibits), SNAI1 (inhibits), SNAI2 (inhibits), ZEB1 (inhibits), ZEB2 (inhibits), AKT2 (inhibits)
- CDH2: level 1 if active inputs are exactly {TWIST1}; otherwise 0
   inputs: TWIST1 (activates)
- VIM: level 1 if active inputs are exactly {CTNNB1}; level 1 if active inputs are exactly {ZEB2}; level 1 if active inputs are exactly {ZEB2, CTNNB1}; otherwise 0
   inputs: ZEB2 (activates), CTNNB1 (activates)
- TWIST1: level 1 if active inputs are exactly {NICD}; level 1 if active inputs are exactly {CTNNB1}; level 1 if active inputs are exactly {CTNNB1, NICD}; level 1 if active inputs are exactly {SNAI1}; level 1 if active inputs are exactly {SNAI1, NICD}; level 1 if active inputs are exactly {SNAI1, CTNNB1}; level 1 if active inputs are exactly {SNAI1, CTNNB1, NICD}; otherwise 0
   inputs: SNAI1 (activates), CTNNB1 (activates), NICD (activates)
- SNAI1: level 1 if active inputs are exactly {NICD}; level 1 if active inputs are exactly {TWIST1}; level 1 if active inputs are exactly {TWIST1, NICD}; otherwise 0
   inputs: TWIST1 (activates), CTNNB1 (inhibits), NICD (activates), p53 (inhibits), miR203 (inhibits), miR34 (inhibits)
- SNAI2: level 1 if active inputs are exactly {NICD}; level 1 if active inputs are exactly {CTNNB1}; level 1 if active inputs are exactly {CTNNB1, NICD}; level 1 if active inputs are exactly {TWIST1}; level 1 if active inputs are exactly {TWIST1, NICD}; level 1 if active inputs are exactly {TWIST1, CTNNB1}; level 1 if active inputs are exactly {TWIST1, CTNNB1, NICD}; otherwise 0
   inputs: TWIST1 (activates), CTNNB1 (activates), NICD (activates), p53 (inhibits), miR200 (inhibits), miR203 (inhibits)
- ZEB2: level 1 if active inputs are exactly {NICD}; level 1 if active inputs are exactly {SNAI2, NICD}; level 1 if active inputs are exactly {SNAI1}; level 1 if active inputs are exactly {SNAI1, NICD}; level 1 if active inputs are exactly {SNAI1, SNAI2}; level 1 if active inputs are exactly {SNAI1, SNAI2, NICD}; level 1 if active inputs are exactly {TWIST1, NICD}; level 1 if active inputs are exactly {TWIST1, SNAI2}; level 1 if active inputs are exactly {TWIST1, SNAI2, NICD}; level 1 if active inputs are exactly {TWIST1, SNAI1}; level 1 if active inputs are exactly {TWIST1, SNAI1, NICD}; level 1 if active inputs are exactly {TWIST1, SNAI1, SNAI2}; level 1 if active inputs are exactly {TWIST1, SNAI1, SNAI2, NICD}; otherwise 0
   inputs: TWIST1 (activates), SNAI1 (activates), SNAI2 (activates), NICD (activates), miR200 (inhibits), miR203 (inhibits)
- AKT1: level 1 if active inputs are exactly {CTNNB1, NICD}; level 1 if active inputs are exactly {CDH2, CTNNB1}; level 1 if active inputs are exactly {CDH2, CTNNB1, NICD}; level 1 if active inputs are exactly {TGFbeta, CTNNB1}; level 1 if active inputs are exactly {TGFbeta, CTNNB1, NICD}; level 1 if active inputs are exactly {TGFbeta, CDH2, CTNNB1}; level 1 if active inputs are exactly {TGFbeta, CDH2, CTNNB1, NICD}; level 1 if active inputs are exactly {GF, CTNNB1}; level 1 if active inputs are exactly {GF, CTNNB1, NICD}; level 1 if active inputs are exactly {GF, CDH2, CTNNB1}; level 1 if active inputs are exactly {GF, CDH2, CTNNB1, NICD}; level 1 if active inputs are exactly {GF, TGFbeta, CTNNB1}; level 1 if active inputs are exactly {GF, TGFbeta, CTNNB1, NICD}; level 1 if active inputs are exactly {GF, TGFbeta, CDH2, CTNNB1}; level 1 if active inputs are exactly {GF, TGFbeta, CDH2, CTNNB1, NICD}; otherwise 0
   inputs: GF (activates), TGFbeta (activates), CDH1 (inhibits), CDH2 (activates), CTNNB1 (activates), NICD (activates), p53 (inhibits), miR34 (inhibits)
- DKK1: level 1 if active inputs are exactly {NICD}; level 1 if active inputs are exactly {CTNNB1}; level 1 if active inputs are exactly {CTNNB1, NICD}; otherwise 0
   inputs: CTNNB1 (activates), NICD (activates)
- CTNNB1: level 1 if active inputs are exactly {}; otherwise 0
   inputs: CDH1 (inhibits), CDH2 (inhibits), AKT1 (inhibits), DKK1 (inhibits), p63 (inhibits), p53 (inhibits), miR200 (inhibits), miR34 (inhibits)
- NICD: level 1 if active inputs are exactly {ECMicroenv}; otherwise 0
   inputs: ECMicroenv (activates), p63 (inhibits), p53 (inhibits), p73 (inhibits), miR200 (inhibits), miR34 (inhibits)
- p63: level 1 if active inputs are exactly {DNAdamage}; otherwise 0
   inputs: DNAdamage (activates), AKT1 (inhibits), NICD (inhibits), p53 (inhibits), miR203 (inhibits), AKT2 (inhibits)
- p53: level 1 if active inputs are exactly {miR34}; level 1 if active inputs are exactly {NICD}; level 1 if active inputs are exactly {NICD, miR34}; level 1 if active inputs are exactly {CTNNB1}; level 1 if active inputs are exactly {CTNNB1, miR34}; level 1 if active inputs are exactly {CTNNB1, NICD}; level 1 if active inputs are exactly {CTNNB1, NICD, miR34}; level 1 if active inputs are exactly {DNAdamage}; level 1 if active inputs are exactly {DNAdamage, miR34}; level 1 if active inputs are exactly {DNAdamage, NICD}; level 1 if active inputs are exactly {DNAdamage, NICD, miR34}; level 1 if active inputs are exactly {DNAdamage, CTNNB1}; level 1 if active inputs are exactly {DNAdamage, CTNNB1, miR34}; level 1 if active inputs are exactly {DNAdamage, CTNNB1, NICD}; level 1 if active inputs are exactly {DNAdamage, CTNNB1, NICD, miR34}; otherwise 0
   inputs: DNAdamage (activates), SNAI2 (inhibits), AKT1 (inhibits), CTNNB1 (activates), NICD (activates), p73 (inhibits), miR34 (activates), AKT2 (inhibits)
- p73: level 1 if active inputs are exactly {DNAdamage}; otherwise 0
   inputs: DNAdamage (activates), ZEB1 (inhibits), AKT1 (inhibits), p53 (inhibits), AKT2 (inhibits)
- miR200: level 1 if active inputs are exactly {p73}; level 1 if active inputs are exactly {p53}; level 1 if active inputs are exactly {p53, p73}; level 1 if active inputs are exactly {p63}; level 1 if active inputs are exactly {p63, p73}; level 1 if active inputs are exactly {p63, p53}; level 1 if active inputs are exactly {p63, p53, p73}; otherwise 0
   inputs: SNAI1 (inhibits), SNAI2 (inhibits), ZEB1 (inhibits), ZEB2 (inhibits), p63 (activates), p53 (activates), p73 (activates), AKT2 (inhibits)
- miR203: level 1 if active inputs are exactly {p53}; otherwise 0
   inputs: SNAI1 (inhibits), ZEB1 (inhibits), ZEB2 (inhibits), p53 (activates)
- miR34: level 1 if active inputs are exactly {p73, AKT2}; level 1 if active inputs are exactly {p53, AKT2}; level 1 if active inputs are exactly {p53, p73, AKT2}; otherwise 0
   inputs: SNAI1 (inhibits), ZEB1 (inhibits), ZEB2 (inhibits), AKT1 (inhibits), p63 (inhibits), p53 (activates), p73 (activates), AKT2 (activates)
- AKT2: level 1 if active inputs are exactly {TWIST1, NICD}; level 1 if active inputs are exactly {CDH2, TWIST1}; level 1 if active inputs are exactly {CDH2, TWIST1, NICD}; level 1 if active inputs are exactly {TGFbeta, TWIST1}; level 1 if active inputs are exactly {TGFbeta, TWIST1, NICD}; level 1 if active inputs are exactly {TGFbeta, CDH2, TWIST1}; level 1 if active inputs are exactly {TGFbeta, CDH2, TWIST1, NICD}; level 1 if active inputs are exactly {GF, TWIST1}; level 1 if active inputs are exactly {GF, TWIST1, NICD}; level 1 if active inputs are exactly {GF, CDH2, TWIST1}; level 1 if active inputs are exactly {GF, CDH2, TWIST1, NICD}; level 1 if active inputs are exactly {GF, TGFbeta, TWIST1}; level 1 if active inputs are exactly {GF, TGFbeta, TWIST1, NICD}; level 1 if active inputs are exactly {GF, TGFbeta, CDH2, TWIST1}; level 1 if active inputs are exactly {GF, TGFbeta, CDH2, TWIST1, NICD}; otherwise 0
   inputs: GF (activates), TGFbeta (activates), CDH2 (activates), TWIST1 (activates), NICD (activates), p53 (inhibits), miR203 (inhibits), miR34 (inhibits)
- ERK: level 1 if active inputs are exactly {SMAD}; level 1 if active inputs are exactly {NICD}; level 1 if active inputs are exactly {NICD, SMAD}; level 1 if active inputs are exactly {CDH2}; level 1 if active inputs are exactly {CDH2, SMAD}; level 1 if active inputs are exactly {CDH2, NICD}; level 1 if active inputs are exactly {CDH2, NICD, SMAD}; level 1 if active inputs are exactly {GF}; level 1 if active inputs are exactly {GF, SMAD}; level 1 if active inputs are exactly {GF, NICD}; level 1 if active inputs are exactly {GF, NICD, SMAD}; level 1 if active inputs are exactly {GF, CDH2}; level 1 if active inputs are exactly {GF, CDH2, SMAD}; level 1 if active inputs are exactly {GF, CDH2, NICD}; level 1 if active inputs are exactly {GF, CDH2, NICD, SMAD}; otherwise 0
   inputs: GF (activates), CDH2 (activates), AKT1 (inhibits), NICD (activates), SMAD (activates)
- SMAD: level 1 if active inputs are exactly {TGFbeta}; otherwise 0
   inputs: TGFbeta (activates), miR200 (inhibits), miR203 (inhibits)

This is defaultID (SBML model, repository mouneem/ginsim-scripts).